Pathway figure: Viral receptors function to unlock host cells
Paper: Virus–Receptor Interactions: The Key to Cellular Invasion. Melissa S. Maginnis. J Mol Biol. 2018 Aug 17;430(17):2590-2611. PMC6083867, F2
Text mining of the figure suggests these Homo sapiens genes: GAS6, AXL, PIK3CA, PIK3CG, PIK3R3, PIK3R4, PIK3CB, PIK3CD, PIK3R5, PIK3R6

Caption: Viral receptors function to unlock host cells. (a) JCPyV attaches to host cell α2,6 SA-containing LSTc and requires 5-HT2 receptors for internalization, presumably through clathrin-mediated endocytosis (CME). (b) Adenovirus binds to CAR then binds to integrins including αvβ3 and αvβ5 to mediate CME, activation of signaling events through PI3K, and activation of Rho GTPases to induce actin remodeling. (c) Zika virus utilizes the AXL receptor tyrosine kinase (AXL) through AXL ligand Gas6, which bridges AXL and PtdSer on the viral envelope to mediate viral entry and activation of the Type 1 IFN pathway and IFN-stimulated genes (ISGs).
